Kinetic measurements of one enzymatic reaction
Lactococcus lactis subsp. lactis: enzyme. Source: Glycolysis and the regulation of glucose transport in Lactococcus lactis spp. lactis in batch and fed-batch culture (PMID 17521452).
  forward direction; rate law Michaelis-Menten; pH 7, 30 °C; Km(D-Glucose) 0.002 M, concentration(D-Glucose) 1e-06 to 0.1 M, Vmax 0.001783 mol s^-1 g^-1
  forward direction; rate law Michaelis-Menten; pH 7, 30 °C; Km(D-Glucose) 0.014 M, Vmax 0.004633 mol s^-1 g^-1, concentration(D-Glucose) 0.0275 to 0.055 M
Mycoplasma gallisepticum: enzyme. Source: Sugar transport in Mycoplasma gallisepticum (PMID 5773029).
  forward direction; rate law Michaelis-Menten; pH 8, 37 °C; Km(D-Glucose) 9.1e-07 M, Vmax 1e-09 mol s^-1 g^-1
Plasmodium falciparum: enzyme. Source: Construction and validation of a detailed kinetic model of glycolysis in Plasmodium falciparum (PMID 25693925).
  forward direction; Vmax 0.0007817 M s^-1, Km(D-Glucose) 0.000213 M, unknown 0.91
Rattus norvegicus: enzyme. Source: Transport of hexoses across the liver-cell membrane (PMID 856580).
  forward direction; tissue liver; 20 °C; Vmax 1.833e-06 mol s^-1 g^-1, Km(D-Glucose) 0.03 M, concentration(D-Glucose) 0.3 M
Rattus norvegicus: enzyme, Slc2a1 (P11167). Source: Transport and metabolism of glucose in an insulin-secreting cell line, beta TC-1 (PMID 1747375).
  forward direction; tissue beta-TC1; 37 °C; concentration(D-Glucose) 0 to 0.05 M, Vmax 0.0002533 ± 3.333e-05 M s^-1, Km(D-Glucose) 0.0095 ± 0.002 M
Saccharomyces bayanus:
  forward direction; pH 6.5, 30 °C; Km(D-Glucose) 0.027 ± 0.0029 M
  forward direction; rate law Biphasic; pH 6.5, 30 °C; Vmax 5.65e-06 ± 3.833e-07 mol s^-1 g^-1, Vmax 3.783e-06 ± 4.167e-07 mol s^-1 g^-1, Km(D-Glucose) 0.0015 ± 0.0001 M, Km(D-Glucose) 0.034 ± 0.01 M, unknown 0.91
  forward direction; pH 6.5, 30 °C; Km(D-Glucose) 0.0029 ± 0.0002 M
  forward direction; rate law Competitive inhibition; pH 6.5, 30 °C; Ki(Maltose) 0.307 M, concentration(Maltose) 0.1 M
  forward direction; rate law Competitive inhibition; pH 6.5, 30 °C; concentration(Maltose) 0.1 M, Ki(Maltose) 0.026 M
  forward direction; rate law Competitive inhibition; pH 6.5, 30 °C; Km(D-Glucose) 0.01 ± 0.0004 M, Vmax 1e-05 ± 3.167e-07 mol s^-1 g^-1, concentration(Maltose) 0.1 M
Saccharomyces cerevisiae: enzyme.
  forward direction; concentration(D-Glucose) 0.00628 M, concentration(D-Glucose) 0.074 M, unknown 0.91, Km(D-Glucose) 0.0009 M, Vmax 0.00335 M s^-1
Saccharomyces cerevisiae:
  forward direction; pH 6.5, 30 °C; Km(D-Glucose) 0.0018 ± 0.0002 M
  forward direction; pH 6.5, 30 °C; Km(D-Glucose) 0.0011 ± 0.0003 M
  forward direction; rate law Competitive inhibition; pH 6.5, 30 °C; concentration(Maltose) 0.1 M, Ki(Maltose) 0.023 M
Saccharum officinarum:
  forward direction; rate law Michaelis-Menten with product inhibition; Km(D-Glucose) 0.001 M, concentration(D-Glucose) 0.005 M, Km(D-Glucose) 0.0002 M, volume 1 l, concentration(D-Glucose) 0.001 M, Vmax 4.767e-06 M s^-1
Spinacia oleracea: enzyme, Q9LLE2. Source: Identification, purification, and molecular cloning of a putative plastidic glucose translocator (PMID 10810150).
  forward direction; tissue leaf; rate law Michaelis-Menten; 20 °C; Km(D-Glucose) 0.0193 M, concentration(D-Glucose) 0 to 0.1 M, Vmax 0.0001442 mol s^-1 g^-1

Reaction: D-Glucose <-> D-Glucose (SABIO-RK)